Candidate Homo sapiens genes, from OCR of the figure and alias matching: ATP8A2, FZD4, NMUR1, LPAR3, LGR6, MRGPRX3, MRGPRX4, GPR151, OXER1, GPRC6A, MRGPRX1, VN1R17P, GPR166P, GRM1, GRM2, GRM3, GRM4, GRM5, GRM6, GRM7, GRM8, CASR, GABBR1, GABBR2, GPR156, GPR158, GPR179, GPRC5A, GPRC5B, GPRC5C, GPRC5D, HSPG2, PLCE1, PLCZ1, PLCB1, PLCB2, PLCB3, PLCB4, PLCD1, PLCD3, PLCD4, PLCG1, PLCG2, PDK1, PDPK1, GNAO1, GNAI1, GNAI2, GNAI3, GNAT1, GNAT2, GNAT3, GNAZ, GNAS, GNAL, GNAQ, GNA11, GNA14, GNA15, GNA12, GNA13, ITPR1, ITPR3

Caption: Proposed mechanism of Shiga toxin 1-mediated cellular pathways leading to ATP release A schematic presentation of the pathway inhibitors that blocked Shiga toxin 1 (Stx1)-mediated ATP release from HeLa cells in the current study. Stx1, composed of one toxic A subunit and a pentameric binding B subunit binds to the Gb3 (globotriaosylceramide) receptor. Four inhibitors were shown to have an effect on toxin-mediated ATP release: pertussis toxin, wortmannin, manoalide and 2-APB. Pertussis toxin inactivates the α-subunit of the Gi protein, which has been shown to induce Ca2+ release from the IP3 (inositol 1,4,5-trisphosphate) receptor. Wortmannin is a phosphoinositide 3-kinase inhibitor that blocks the phosphorylation of PIP2 (phosphatidylinositiol 4,5-bisphosphate) to PIP3 (phosphatidylinositiol 3,4,5-bisphosphate) in the plasma membrane. PIP3 binds PDK1 (3-phosphoinositide dependent protein kinase-1) which activates PLC (phospholipase C). PLC hydrolyzes PIP2 into DAG (diacylglycerol) and IP3. PLC is inhibited by manoalide. IP3 is soluble and binds to the IP3 receptor (IP3R) that is a Ca2+ channel on the membrane of the ER (endoplasmic reticulum), thereby leading to Ca2+ release from the ER into the cytosol. The IP3 receptor is blocked by 2-APB. ATP release is Ca2+ dependent. For references see the discussion
Paper: Cellular signaling pathway of Shiga toxin-induced ATP release. Karl Johansson, et al. Front Cell Infect Microbiol. 2026 Feb 23;16(NA). PMC12968227, F5
Pathway figure: Shiga toxin 1-mediated cellular pathways leading to ATP release A schematic presentation of the pathway inhibitors that blocked Shiga toxin 1 (Stx1)-mediated ATP release from HeLa cells in the current study
